Organism: Homo sapiens

Regulation collected from pathway and interaction resources:
1. Binding partners, no direction known: COX17 [DIP, HINT, Lit-BM-17; PMID 19182799, 21059946]

Intercellular roles and location: intracellular

Target: CHCHD4
Identifier: Q8N4Q1
Protein name: Mitochondrial intermembrane space import and assembly protein 40